(3R,6E)-nerolidol synthase
EC 4.2.3.49
Class: Lyases > Carbon-oxygen lyases > Acting on phosphates
Systematic name: (2E,6E)-farnesyl-diphosphate diphosphate-lyase [(3R,6E)-nerolidol-forming]
Also called: terpene synthase 1

Reaction:
  (2E,6E)-farnesyl diphosphate + H2O = (3R,6E)-nerolidol + diphosphate

Reactions in KEGG:
  trans,trans-Farnesyl diphosphate + H2O <=> (3R,6E)-Nerolidol + Diphosphate (R09618)

Substrates:
  (2E,6E)-farnesyl diphosphate; H2O

Products:
  (3R,6E)-nerolidol; diphosphate

Pathways:
  Sesquiterpenoid and triterpenoid biosynthesis (map00909)

Comment:
  The enzyme catalyses a step in the formation of (3E)-4,8-dimethylnona-1,3,7-triene, a key signal molecule in induced plant defense mediated by the attraction of enemies of herbivores [1]. Nerolidol is a naturally occurring sesquiterpene found in the essential oils of many types of plants.

Orthologs:
  acyclic sesquiterpene synthase (K15793)

History:
  EC 4.2.3.49 created 2010

References:
  Schnee C et al. The maize gene terpene synthase 1 encodes a sesquiterpene synthase catalyzing the formation of (E)-beta-farnesene, (E)-nerolidol, and (E,E)-farnesol after herbivore damage. Plant Physiol 130:2049-60 (2002) PMID:12481088
